Text mining of the figure suggests these Homo sapiens genes: SHC2, MAL, UBXN8, GRB2, NRAS, FGR, MAP2K1, GNB5, LINC00242, GNB2, LINC00482, MRAS

Caption: Sub-pathway of chemokine signaling pathway identified on the basis of sub-pathway strategy. Red and green nodes respectively denote long non-coding RNAs and mRNAs.
Paper: Identification of pathways significantly associated with spondyloarthropathy/ankylosing spondylitis using the sub-pathway method. Ming Ding, et al. Mol Med Rep. 2018 Oct;18(4):3825-3833. PMC6131564, F3
Pathway figure: Sub-pathway of chemokine signaling pathway identified on the basis of sub-pathway strategy
